A biochemical reaction

Equation:
S-Adenosyl-L-methionine + Zymosterol <=> S-Adenosyl-L-homocysteine + Fecosterol

Compounds:
* S-Adenosyl-L-methionine (C00019, C15H22N6O5S)
* S-Adenosyl-L-homocysteine (C00021, C14H20N6O5S)
* Fecosterol (C04525, C28H46O)
* Zymosterol (C05437, C27H44O)

Substrate-product pairs:
* S-Adenosyl-L-methionine / S-Adenosyl-L-homocysteine (RC00003)
* Fecosterol / Zymosterol (RC01154)

Pathways:
* Steroid biosynthesis (map00100)
* Metabolic pathways (map01100)
* Biosynthesis of secondary metabolites (map01110)

Modules:
* Ergocalciferol biosynthesis, FPP => ergosterol/ergocalciferol (M00102)

This reaction is S-adenosyl-L-methionine:zymosterol C-methyltransferase.
KEGG reaction R04427

Enzymes:
* sterol 24-C-methyltransferase (EC 2.1.1.41)

Orthologs:
* sterol 24-C-methyltransferase (SMT1, ERG6, K00559): budding yeast ERG6; Arabidopsis SMT1

Cross-references:
* RHEA: 21131
